3-hydroxycyclohexanone dehydrogenase
EC 1.1.99.26
Class: Oxidoreductases > Acting on the CH-OH group of donors > With unknown physiological acceptors
Systematic name: 3-hydroxycyclohexanone:acceptor 1-oxidoreductase

Reaction
3-hydroxycyclohexanone + acceptor = cyclohexane-1,3-dione + reduced acceptor

Reactions in KEGG
3-Hydroxycyclohexanone + Acceptor <=> Cyclohexane-1,3-dione + Reduced acceptor (R03212)

Substrates
3-hydroxycyclohexanone; acceptor

Products
cyclohexane-1,3-dione; reduced acceptor

Comment
2,6-Dichloroindophenol and methylene blue can act as acceptors.

History
EC 1.1.99.26 created 1992

References
Dangel W et al. Enzyme reactions involved in anaerobic cyclohexanol metabolism by a denitrifying  Pseudomonas species. Arch Microbiol 152:271-9 (1989) PMID:2505723
